Pathway: glycolysis
Organism: Campylobacter fetus

Class: Carbohydrate degradation

Sub-pathway: pyruvate from D-glyceraldehyde 3-phosphate
Step 4 of 5: Enolase, gene eno, UniProt O30885, EC 4.2.1.11
  (2R)-2-phosphoglycerate = phosphoenolpyruvate + H2O [RHEA:10164]
  Location: Cytoplasm. Secreted. Cell surface
  Evidence for the pathway: by similarity
